Type: synthetic organic

Targets:
CB1 receptor [CNR1] (agonist, full agonist; pKi 9.1-10.2; human; PMID 7565624, 8819477)
CB2 receptor [CNR2] (agonist, full agonist; pKi 9.3-9.8; human; PMID 7565624, 8819477, 9379442)
Glycine Receptor (All subtypes) (subunit-specific, inhibition; pIC50 7.0-7.3; α3>α2, no inhibition of α1; PMID 18755158)
Glycine Receptor (All subtypes) (subunit-specific, potentiation; pEC50 6.6; α1 only, no potentiation of α3 or α3; PMID 18755158)
glycine receptor α1 subunit [GLRA1] (allosteric modulator, potentiation, selective; pEC50 6.6; human)
glycine receptor α2 subunit [GLRA2] (antagonist, selective; pIC50 7.0; human)
glycine receptor α3 subunit [GLRA3] (antagonist, selective; pIC50 7.3; human)
GPR55 [GPR55] (agonist; pEC50 7.6; human; PMID 17876302)

Ligand: HU-210